Pathway: 7,8-dihydroneopterin triphosphate biosynthesis
Organism: Ralstonia nicotianae (strain ATCC BAA-1114 / GMI1000) (Ralstonia solanacearum)

Class: Cofactor biosynthesis

Sub-pathway: 7,8-dihydroneopterin triphosphate from GTP
Step 1 of 1: GTP cyclohydrolase 1, gene folE (RSc1387), UniProt Q8XZK8, EC 3.5.4.16
  GTP + H2O = 7,8-dihydroneopterin 3'-triphosphate + formate + H(+) [RHEA:17473]
  Evidence for the pathway: by sequence model
Step 1 of 1: GTP cyclohydrolase FolE2, gene folE2 (RSc2220), UniProt Q8XX96, EC 3.5.4.16
  GTP + H2O = 7,8-dihydroneopterin 3'-triphosphate + formate + H(+) [RHEA:17473]
  Evidence for the pathway: by sequence model
